HERC6: pathway-derived functional interactions
Reactome functional interaction network. Organism: Homo sapiens.

HERC6 acts on [catalysis, same complex, shared input] UBE2A.
HERC6 acts on and is acted on by [catalysis, same complex, shared input] RPS27A, UBA52, UBB, UBC.
HERC6 acts on and is acted on by [catalysis, shared input] BTRC, CCNF, CUL1, DTX3L, FBXL12, FBXL13, FBXL14, FBXL15, FBXL16, FBXL18, FBXL19, FBXL20, FBXL21P, FBXL22, FBXL3, FBXL4, FBXL5, FBXL7, FBXL8, FBXO10, FBXO11, FBXO15, FBXO17, FBXO2, FBXO21, FBXO22, FBXO27, FBXO30, FBXO31, FBXO32, FBXO4, FBXO40, FBXO41, FBXO44, FBXO6, FBXO7, FBXO9, FBXW10, FBXW11, FBXW12, FBXW2, FBXW4, FBXW5, FBXW7, FBXW8, FBXW9, HECTD2, HERC5, HUWE1, LMO7, LONRF1, MIB2, MYLIP, NEDD4L, RBBP6, RBCK1, RBX1, RLIM, RNF114, RNF115, RNF144B, RNF19A, RNF19B, RNF213, RNF217, SIAH1, SIAH2, SKP1, SKP2, SMURF2, SPSB1, TRIM21, TRIM36, TRIM69, TRIP12, UBR2, UNKL, WSB1, ZNRF1, ZNRF2.
HERC6 is acted on by [expression control] STAT1.